GalR regulon
Petrotoga mobilis SJ95, RegPrecise 3

Biological process: Galactosides utilization
Effector: Galactose
Regulator family: LacI
Regulator locus tag: Pmob_0832
Regulog: GalR - Thermotogales
Regulator type: Transcription factor
Regulation mode: repressor
Size: 7 genes in 1 operons
Method: comparative genomics reconstruction; positions are relative to the first gene's start codon

Regulated operons:
Operon galR-galT-galK-lacA-lacE-lacF-lacG
  Sites: TTGTTACCGTTAACGT at -20 (score 4.7); CCGTTAACGTTAACAT at -14 (score 5.3)
  galR (Pmob_0832): Predicted regulator of galactoside utilization, LacI family
  galT (Pmob_0831): Galactose-1-phosphate uridylyltransferase (EC 2.7.7.10)
  galK (Pmob_0830): Galactokinase (EC 2.7.1.6)
  lacA (Pmob_0829): Beta-galactosidase (EC 3.2.1.23), LacA family
  lacE (Pmob_0828): Predicted lactose ABC transporter, substrate binding protein
  lacF (Pmob_0827): Predicted lactose ABC transporter, permease protein 1
  lacG (Pmob_0826): Predicted lactose ABC transporter, permease protein 2
